Pathway: (R)-pantothenate biosynthesis
Organism: Xylella fastidiosa (strain Temecula1 / ATCC 700964)

Class: Cofactor biosynthesis

Sub-pathway: (R)-pantoate from 3-methyl-2-oxobutanoate
Step 1 of 2: 3-methyl-2-oxobutanoate hydroxymethyltransferase, gene panB (PD_0187), UniProt Q87EW0, EC 2.1.2.11
  (6R)-5,10-methylene-5,6,7,8-tetrahydrofolate + 3-methyl-2-oxobutanoate + H2O = 2-dehydropantoate + (6S)-5,6,7,8-tetrahydrofolate [RHEA:11824]
  Cofactors: Mg(2+)
  Location: Cytoplasm
  Evidence for the pathway: by sequence model

Sub-pathway: beta-alanine from L-aspartate
Step 1 of 1: Aspartate 1-decarboxylase, gene panD (PD_0189), UniProt Q87EV8, EC 4.1.1.11
  L-aspartate + H(+) = beta-alanine + CO2 [RHEA:19497]
  Cofactors: pyruvate
  Location: Cytoplasm
  Evidence for the pathway: by sequence model

Sub-pathway: (R)-pantothenate from (R)-pantoate and beta-alanine
Step 1 of 1: Pantothenate synthetase, gene panC (PD_0188), UniProt Q87EV9, EC 6.3.2.1
  (R)-pantoate + beta-alanine + ATP = (R)-pantothenate + AMP + diphosphate + H(+) [RHEA:10912]
  Location: Cytoplasm
  Evidence for the pathway: by sequence model
